Pathway figure: Selected polyphenols that interfere with p27 expression and activity (see  and text for details)
Paper: Regulation of p27Kip1 and p57Kip2 Functions by Natural Polyphenols. Gian Luigi Russo, et al. Biomolecules. 2020 Sep;10(9):1316. PMC7564754, F3
Automatic matches of the figure's words to Homo sapiens gene names (unchecked): SRC, CDK2, CDKN1B

Caption: Schematic representation of selected polyphenols that interfere with p27 expression and activity (see and text for details). Epigallocatechin-3-gallate (EGCG) increases the expression of p27, acting at multiple levels: stimulating the activity of its transcription factors (TFs, mainly FoxO) or inhibiting its proteasomal degradation. Resveratrol inhibits the pathway (PI3K/AKT) that negatively regulates the transcription of the CDK1B gene. Tannins also act by directly binding and inhibiting the proteasome-dependent degradation of p27. Acteoside increases CDK1B mRNA synthesis and favors the binding of p27 to CDK4/6, contributing to the reduction of their kinase activity. The increased expression of p27 potentiates its inhibitory effect on cell cycle progression, blocking malignant cells at the G1/S transition. Dashed red and green arrows indicate inhibition and activation, respectively, mediated by “indirect” interactions between the indicated polyphenols and p27-regulating factors.
